One subsystem of Koduru2022 - Lactobacillus plantarum ATCC8014 (BioModels MODEL2210190006), a genome-scale metabolic model of Lactiplantibacillus plantarum: 6 reactions and 15 genes.

1. CTP:D-ribitol-5-phosphate cytidylyltransferase, EC 2.7.7.40
   CTP + H+ + D-Ribitol 5-phosphate -> CDPribitol + Diphosphate  (cytoplasm)
   Genes: COBRAProtein173

2. CDP-ribitol phosphoribitoltransferase (25 units with ribitol-P), EC 2.7.8.14
   25 CDPribitol + Undecaprenyl-diphospho-N-acetylglucosamine-N-acetylmannosamine-glycerolphosphate -> 25 CMP + 25 H+ + undecaprenyl-teichoic acid with ribitol  (cytoplasm)
   Genes: (COBRAProtein176 and COBRAProtein174 and COBRAProtein175) or (COBRAProtein177 and COBRAProtein174 and COBRAProtein175) or (COBRAProtein146 and COBRAProtein174 and COBRAProtein175)

3. teichoic acid peptidoglycan ligase
   undecaprenyl-teichoic acid with ribitol -> teichoic acid containing ribitol-P + Undecaprenyl phosphate  (cytoplasm)

4. D-Alanine ribitol teichoic acid ligase
   teichoic acid containing ribitol-P + 25 D-Alanine + 25 ATP -> ribitol teichoic acid (n=25) with D-Ala substitutions + 25 ADP + 25 Phosphate  (cytoplasm)
   Genes: (COBRAProtein204 and COBRAProtein203 and COBRAProtein202 and COBRAProtein201) or (COBRAProtein204 and COBRAProtein203 and COBRAProtein200 and COBRAProtein201)

5. Glucose ribitol teichoic acid ligase
   teichoic acid containing ribitol-P + 25 UDPglucose -> ribitol teichoic acid (n=25) with glucose substitutions + 25 H+ + 25 UDP  (cytoplasm)
   Genes: COBRAProtein360 or COBRAProtein361 or COBRAProtein362

6. ribitol-5-phosphate 2-dehydrogenase (NADP), EC 1.1.1.137
   NADP+ + D-Ribitol 5-phosphate <-> H+ + NADPH + D-Ribulose 5-phosphate  (cytoplasm)
   Genes: COBRAProtein637

Subsystem: Wall teichoic acid biosynthesis